Reaction: H(+) (MNXM1) [side 1] + angiotensin II (MNXM3036) [side 1] + ADP (MNXM40333) [side 1] + phosphate (MNXM9) [side 1] = angiotensin II (MNXM3036) [side 2] + ATP (MNXM3) [side 1] + H2O (WATER) [side 1]
Mass and charge balanced. Transport between compartments.

The same reaction in each source database:
- ModelSEED: H2O [inside] + ATP [inside] + Angiotonin [outside] = ADP [inside] + Phosphate [inside] + H+ [inside] + Angiotonin [inside]

Names: oligopeptide-transporting ATPase; 3.6.3.23-RXN.ce.metaexp.CPD-12082_CPD-12082; ATP phosphohydrolase (oligopeptide-importing); oligopeptide permease
EC numbers: 3.6.3.23 (Transferred entry: 7.4.2.6)
Source identifiers: ModelSEED rxn18633
MetaNetX MNXR174946
